TES1 (SGD:S000003780)
GO-CAM causal activity model. Organism: Saccharomyces cerevisiae S288C.

Annotated activities:
- TES1 has fatty acyl-CoA hydrolase activity [direct assay: PMID 10092594]
- TES1 acts in fatty acid beta-oxidation [mutant phenotype: PMID 19830908]
- TES1 acts in fatty acid oxidation [mutant phenotype: PMID 10092594]
Other statements:
- TES1 (located in mitochondrion) [high throughput direct assay: PMID 16823961]
- TES1 (located in peroxisome) [direct assay: PMID 10092594]